MNXR201337: reaction in the MetaNetX namespace

Reaction: reduced [NADPH--hemoprotein reductase] (MNXM1090405) + (22S)-22-hydroxycampest-4-en-3-one (MNXM1371528) + O2 (MNXM735438) = oxidized [NADPH--hemoprotein reductase] (MNXM1090406) + (22R,23R)-22,23-dihydroxycampest-4-en-3-one (MNXM1371908) + H2O (WATER)
Not balanced or not checked.
Compounds:
- reduced [NADPH--hemoprotein reductase] (MNXM1090405; rheaG:11964)
- (22S)-22-hydroxycampest-4-en-3-one (MNXM1371528; chebi:72330), C28H46O2, charge 0, SMILES CC(C)[C@H](C)C[C@H](O)[C@@H](C)[C@H]1CC[C@H]2[C@@H]3CCC4=CC(=O)CC[C@]4(C)[C@H]3CC[C@]12C
- O2 (MNXM735438; chebi:15379), O2, charge 0, SMILES O=O
- oxidized [NADPH--hemoprotein reductase] (MNXM1090406; rheaG:11965)
- (22R,23R)-22,23-dihydroxycampest-4-en-3-one (MNXM1371908; chebi:80402), C28H46O3, charge 0, SMILES CC(C)[C@H](C)[C@@H](O)[C@H](O)[C@@H](C)[C@H]1CC[C@H]2[C@@H]3CCC4=CC(=O)CC[C@]4(C)[C@H]3CC[C@]12C
- H2O (WATER; mnx:WATER), H2O, charge 0, SMILES [H]O[H]

The same reaction in each source database:
- Rhea 69823: (22S)-22-hydroxycampest-4-en-3-one + reduced [NADPH--hemoprotein reductase] + O2 = (22R,23R)-22,23-dihydroxycampest-4-en-3-one + oxidized [NADPH--hemoprotein reductase] + H2O + H(+)
